pathway: Methane metabolism

ModelSEED model template for human. Each reaction is followed by the functional roles that bring it into a model.

NADP + Formate <=> NADPH + CO2 (rxn00103; conditional)
H2O + ATP + Pyruvate => Phosphate + AMP + Phosphoenolpyruvate + 2 H+ (rxn00147; conditional)
  requires: Phosphoenolpyruvate synthase (EC 2.7.9.2)
Phosphate + Oxaloacetate + H+ <=> H2O + CO2 + Phosphoenolpyruvate (rxn00251; conditional)
  requires: Phosphoenolpyruvate carboxylase (EC 4.1.1.31) OR Phosphoenolpyruvate carboxylase, archaeal (EC 4.1.1.31)
ATP + CoA + Acetate <=> PPi + AMP + Acetyl-CoA (rxn00175; conditional)
  requires: Acetyl-coenzyme A synthetase (EC 6.2.1.1)
Phosphate + Acetyl-CoA <=> CoA + Acetylphosphate (rxn00173; conditional)
  requires: Phosphate acetyltransferase (EC 2.3.1.8)
ATP + Acetate <=> ADP + Acetylphosphate (rxn00225; conditional)
  requires: Acetate kinase (EC 2.7.2.1) OR propionate kinase (EC 2.7.2.15)
2-Phospho-D-glycerate <=> H2O + Phosphoenolpyruvate (rxn00459; conditional)
  requires: Enolase (EC 4.2.1.11)
H2O + (2R)-Phosphosulfolactate <=> Phosphate + (2R)-3-Sulfolactate (rxn04036; conditional)
NAD + (2R)-3-Sulfolactate <=> NADH + H+ + 3-Sulfopyruvate (rxn04934; conditional)
  requires: (R)-2-hydroxyacid dehydrogenase (EC 1.1.1.272)
H+ + 3-Sulfopyruvate <=> CO2 + Sulfoacetaldehyde (rxn04026; conditional)
Phosphoenolpyruvate + Sulfite => (2R)-Phosphosulfolactate (rxn07307; conditional)
  requires: Phosphosulfolactate synthase (EC 4.4.1.19)
ATP + L-Threonine + 7-mercaptoheptanoic acid <=> ADP + Phosphate + H+ + 7-mercaptoheptanoylthreonine (rxn10425; gapfilling)
ATP + 7-mercaptoheptanoylthreonine <=> ADP + H+ + HTP (rxn10475; conditional)
Methyl CoM + HTP <=> Methane + CoM-S-S-CoB (rxn03127; conditional)
  requires: Methyl coenzyme M reductase I alpha subunit (EC 2.8.4.1) OR Methyl coenzyme M reductase gamma subunit (EC 2.8.4.1) OR Methyl coenzyme M reductase alpha subunit (EC 2.8.4.1) OR Methyl coenzyme M reductase beta subunit (EC 2.8.4.1) OR coenzyme-B sulfoethylthiotransferase (EC 2.8.4.1)
NADH + O2 + H+ + Methane <=> H2O + NAD + Methanol (rxn00843; conditional)
NAD + Methanol <=> NADH + Formaldehyde + H+ (rxn00430; conditional)
  requires: methanol dehydrogenase (EC 1.1.1.244)
H2O + NAD + Formaldehyde <=> NADH + Formate + 2 H+ (rxn00429; conditional)
NAD + 1-Hydroxypentane-1,2,5-tricarboxylate <=> NADH + CO2 + 2-Oxopimelate (rxn11745; gapfilling)
H2O + Acetyl-CoA + 2-Oxopimelate <=> CoA + H+ + (R)-(homo)3citrate (rxn11859; conditional)
(R)-(homo)3citrate <=> H2O + cis-(homo)3aconitate (rxn10596; gapfilling)
H2O + cis-(homo)3aconitate <=> (-)threo-iso(homo)3citrate (rxn10469; gapfilling)
NAD + 1-Hydroxyhexane-1,2,6-tricarboxylate <=> NADH + CO2 + 2-Oxosuberate (rxn11746; gapfilling)
H+ + 2-Oxosuberate <=> CO2 + 7-oxoheptanoic acid (rxn11855; gapfilling)
H2O + 2 S-Adenosyl-L-methionine + p-hydroxyphenylpyruvate + 4--1-D-Ribitylamino-5-aminouracil => NH3 + 2 L-Methionine + 2 H+ + Oxalate + 2 5'-Deoxyadenosine + 7,8-didemethyl-8-hydroxy-5-deazariboflavin (rxn16233; gapfilling)
7,8-didemethyl-8-hydroxy-5-deazariboflavin + lactyl-(2)-diphospho-(5')-guanosine => H+ + GMP + Coenzyme F420-0 (rxn16235; gapfilling)
L-Glutamate + GTP + Coenzyme F420-0 => Phosphate + GDP + H+ + Coenzyme F420-1 (rxn16236; gapfilling)
L-Glutamate + GTP + Coenzyme F420-1 => Phosphate + GDP + H+ + Coenzyme F420 (rxn16237; gapfilling)
H+ + Coenzyme F420 + 5,10-Methylenetetrahydromethanopterin <=> Reduced coenzyme F420 + 5,10-Methenyltetrahydromethanopterin (rxn03079; conditional)
  requires: Methylene tetrahydromethanopterin dehydrogenase (EC 1.5.99.9) OR F420-dependent methylenetetrahydromethanopterin dehydrogenase (EC 1.5.99.9) OR 5,10-methenyltetrahydromethanopterin hydrogenase (EC 1.12.98.2) OR methylenetetrahydromethanopterin dehydrogenase (EC 1.5.99.9)
H2O + 5,10-Methenyltetrahydromethanopterin <=> H+ + 5-Formyl-H4MPT (rxn02480; conditional)
  requires: N(5),N(10)-methenyltetrahydromethanopterin cyclohydrolase (EC 3.5.4.27)
Methanofuran + 5-Formyl-H4MPT => H+ + Formylmethanofuran + H4MPT (rxn02431; conditional)
  requires: Formylmethanofuran--tetrahydromethanopterin N-formyltransferase (EC 2.3.1.101)
Formaldehyde + H4MPT <=> H2O + 5,10-Methylenetetrahydromethanopterin (rxn07847; gapfilling)
Reduced coenzyme F420 + 5,10-Methylenetetrahydromethanopterin <=> Coenzyme F420 + 5-Methyl-H4MPT (rxn03085; conditional)
  requires: F420-dependent N(5),N(10)-methylenetetrahydromethanopterin reductase (EC 1.5.99.11)
CoM + 5-Methyl-H4MPT <=> H4MPT + Methyl CoM (rxn03020; conditional)
  requires: N5-methyltetrahydromethanopterin:coenzyme M methyltransferase subunit G (EC 2.1.1.86) OR N5-methyltetrahydromethanopterin:coenzyme M methyltransferase subunit F (EC 2.1.1.86) OR N5-methyltetrahydromethanopterin:coenzyme M methyltransferase subunit E (EC 2.1.1.86) OR N5-methyltetrahydromethanopterin:coenzyme M methyltransferase subunit A (EC 2.1.1.86) OR N5-methyltetrahydromethanopterin:coenzyme M methyltransferase subunit B (EC 2.1.1.86) OR N5-methyltetrahydromethanopterin:coenzyme M methyltransferase subunit H (EC 2.1.1.86) OR N5-methyltetrahydromethanopterin:coenzyme M methyltransferase subunit D (EC 2.1.1.86) OR N5-methyltetrahydromethanopterin:coenzyme M methyltransferase subunit C (EC 2.1.1.86)
Acetyl-CoA + H+ + H4MPT <=> CoA + CO + 5-Methyl-H4MPT (rxn15962; gapfilling)
H2O + CO + Oxidizedferredoxin <=> CO2 + 3 H+ + Reducedferredoxin (rxn07189; conditional)
GTP + H+ + (2S)-2-Phospholactate <=> PPi + lactyl-(2)-diphospho-(5')-guanosine (rxn16234; gapfilling)
H2O + S-Formylglutathione <=> GSH + Formate + H+ (rxn00377; conditional)
O2 + Methanol <=> H2O2 + Formaldehyde (rxn00432; conditional)
  requires: alcohol oxidase (EC 1.1.3.13)
H2O + 2 Formaldehyde <=> Formate + H+ + Methanol (rxn00435; conditional)
Methanol + CoM <=> H2O + Methyl CoM (rxn10568; gapfilling)
(CH3)3N + CoM <=> (CH3)2NH + Methyl CoM (rxn10613; gapfilling)
(CH3)2NH + CoM <=> Methanamine + Methyl CoM (rxn16845; gapfilling)
L-Glutamate + Methanamine <=> NH3 + N-Methyl-L-glutamate (rxn01160; conditional)
ATP + D-fructose-6-phosphate <=> ADP + H+ + D-fructose-1,6-bisphosphate (rxn00545; conditional)
  requires: 6-phosphofructokinase class II (EC 2.7.1.11) OR 6-phosphofructokinase (EC 2.7.1.11)
H2O + D-fructose-1,6-bisphosphate => Phosphate + D-fructose-6-phosphate (rxn00549; conditional)
  requires: Fructose-1,6-bisphosphatase, GlpX type (EC 3.1.3.11) OR Fructose-1,6-bisphosphatase, type V, archaeal (EC 3.1.3.11) OR Fructose-1,6-bisphosphatase, type I (EC 3.1.3.11) OR Fructose-1,6-bisphosphatase, Bacillus type (EC 3.1.3.11)
D-arabino-6-Phospho-hex-3-ulose <=> D-fructose-6-phosphate (rxn03644; conditional)
  requires: 6-phospho-3-hexuloisomerase
ATP + Glycerone <=> ADP + H+ + Glycerone-phosphate (rxn00744; conditional)
  requires: Dihydroxyacetone kinase, ATP-dependent (EC 2.7.1.29) OR Putative dihydroxyacetone kinase (EC 2.7.1.29), ADP-binding subunit OR Putative dihydroxyacetone kinase (EC 2.7.1.29), dihydroxyacetone binding subunit
D-fructose-1,6-bisphosphate <=> Glycerone-phosphate + Glyceraldehyde3-phosphate (rxn00786; conditional)
  requires: Fructose-bisphosphate aldolase class II (EC 4.1.2.13) OR Fructose-bisphosphate aldolase class I (EC 4.1.2.13) OR Fructose-bisphosphate aldolase, archaeal class I (EC 4.1.2.13)
Formaldehyde + D-Xylulose5-phosphate <=> Glyceraldehyde3-phosphate + Glycerone (rxn01048; conditional)
H+ + (CH3)3NO <=> Formaldehyde + (CH3)2NH (rxn01818; conditional)
Formaldehyde + D-Ribulose5-phosphate <=> D-arabino-6-Phospho-hex-3-ulose (rxn03643; conditional)
  requires: D-arabino-3-hexulose 6-phosphate formaldehyde lyase
H2O + FAD + (CH3)3N <=> H+ + (CH3)3NO + FADH2 (rxn01862; conditional)
  requires: trimethylamine-N-oxide reductase (EC 1.6.6.9)
NADH + O2 + (CH3)3N <=> H2O + NAD + (CH3)3NO (rxn03899; conditional)
CoM-S-S-CoB + Dihydromethanophenazine => CoM + HTP + Methanophenazine (rxn03126; conditional)
  requires: CoB--CoM heterodisulfide reductase subunit B (EC 1.8.98.1) OR CoB--CoM heterodisulfide reductase subunit C (EC 1.8.98.1) OR CoB--CoM heterodisulfide reductase subunit A (EC 1.8.98.1)
CoM => Sulfoacetaldehyde (rxn16015; gapfilling)
GSH + Formaldehyde <=> S-(Hydroxymethyl)glutathione (rxn04791; conditional)
NAD + S-(Hydroxymethyl)glutathione <=> NADH + H+ + S-Formylglutathione (rxn04792; conditional)
  requires: S-(hydroxymethyl)glutathione dehydrogenase (EC 1.1.1.284)
Coenzyme F420 + H2 <=> Reduced coenzyme F420 (rxn06299; conditional)
  requires: Coenzyme F420 hydrogenase beta subunit (FrcB) (EC 1.12.98.1) OR Coenzyme F420 hydrogenase gamma subunit (FruG) (EC 1.12.98.1) OR Coenzyme F420 hydrogenase beta subunit (FruB) (EC 1.12.98.1) OR Coenzyme F420 hydrogenase gamma subunit (FrcG) (EC 1.12.98.1) OR Coenzyme F420 hydrogenase alpha subunit (FruA) (EC 1.12.98.1) OR Coenzyme F420 hydrogenase alpha subunit (FrcA) (EC 1.12.98.1) OR coenzyme F420 hydrogenase (EC 1.12.98.1)
5,10-Methenyltetrahydromethanopterin + H2 <=> H+ + 5,10-Methylenetetrahydromethanopterin (rxn06696; conditional)
  requires: 5,10-methenyltetrahydromethanopterin hydrogenase (EC 1.12.98.2)
NADP + 5,10-Methylenetetrahydromethanopterin <=> NADPH + 5,10-Methenyltetrahydromethanopterin (rxn07848; conditional)
H2O + Formylmethanofuran <=> Formate + Methanofuran (rxn07849; conditional)
H2O + cis-(homo)2aconitate <=> (-)threo-iso(homo)2citrate (rxn10468; gapfilling)
(R)-(homo)2citrate <=> H2O + cis-(homo)2aconitate (rxn10595; gapfilling)
H2O + Acetyl-CoA + 2-Oxoadipate <=> CoA + H+ + (R)-(homo)2citrate (rxn11858; conditional)
2 Cytochrome c3+ + Methanol <=> Formaldehyde + 2 Cytochrome c2+ (rxn14207; conditional)
  requires: methanol dehydrogenase (cytochrome c) (EC 1.1.2.7)
L-Serine + H4MPT <=> H2O + Glycine + 5,10-Methylenetetrahydromethanopterin (rxn15964; gapfilling)
ATP + L-Glutamate + Coenzyme F420 => ADP + Phosphate + H+ + Coenzyme F420-3 (rxn16238; gapfilling)
O2 + Methane + p-Hydroquinone <=> H2O + Methanol + C15602 (rxn16360; gapfilling)
Methanamine + CoM <=> NH3 + Methyl CoM (rxn16844; gapfilling)